MIBiG BGC0001357: carbamidocyclophane A, carbamidocyclophane B, carbamidocyclophane C, carbamidocyclophane D and 12 more

Organism: Nostoc sp. CAVN2 (NCBI taxon 1510471)
Biosynthetic class: PKS
Locus: KT826756.1, positions 1406-28337
Annotation: completeness unknown, quality questionable.

Compounds
carbamidocyclophane A: C38H54Cl4N2O8, 806.2634 Da; SMILES C[C@H]1CCCCC(CCCC(Cl)Cl)C2=C(O)C=C(C=C2O)[C@H](OC(N)=O)[C@@H](C)CCCCC(CCCC(Cl)Cl)C2=C(O)C=C(C=C2O)[C@@H]1OC(N)=O; database ids npatlas:NPA09092, pubchem:16215902
carbamidocyclophane B: C38H55Cl3N2O8, 772.3024 Da; SMILES C[C@H]1CCCCC(CCCCCl)C2=C(O)C=C(C=C2O)[C@H](OC(N)=O)[C@@H](C)CCCCC(CCCC(Cl)Cl)C2=C(O)C=C(C=C2O)[C@@H]1OC(N)=O; database ids npatlas:NPA03410, pubchem:16215903
carbamidocyclophane C: C38H56Cl2N2O8, 738.3414 Da; SMILES CCCCC1CCCC[C@H](C)[C@@H](OC(N)=O)C2=CC(O)=C(C(CCCC(Cl)Cl)CCCC[C@H](C)[C@@H](OC(N)=O)C3=CC(O)=C1C(O)=C3)C(O)=C2; database ids npatlas:NPA017958, pubchem:16216030
carbamidocyclophane D: C38H57ClN2O8, 704.3803 Da; SMILES CCCCC1CCCC[C@H](C)[C@@H](OC(N)=O)C2=CC(O)=C(C(CCCCCl)CCCC[C@H](C)[C@@H](OC(N)=O)C3=CC(O)=C1C(O)=C3)C(O)=C2; database ids npatlas:NPA017132, pubchem:16216031
carbamidocyclophane E: C38H58N2O8, 670.4193 Da; SMILES CCCCC1CCCC[C@H](C)[C@@H](OC(N)=O)C2=CC(O)=C(C(CCCC)CCCC[C@H](C)[C@@H](OC(N)=O)C3=CC(O)=C1C(O)=C3)C(O)=C2; database ids npatlas:NPA016180, pubchem:16216032
carbamidocyclophane F: C37H53Cl4NO7, 763.2576 Da; SMILES C[C@H]1CCCC[C@H](CCCC(Cl)Cl)C2=C(O)C=C(C=C2O)[C@H](OC(N)=O)[C@@H](C)CCCC[C@H](CCCC(Cl)Cl)C2=C(O)C=C(C=C2O)[C@@H]1O; database ids npatlas:NPA06200, pubchem:102126547
carbamidocyclophane H: C37H57NO7, 627.4135 Da; SMILES [H]C([H])CCC[C@H]1CCCC[C@H](C)[C@@H](OC(N)=O)C2=CC(O)=C([C@@H](CCCC([H])[H])CCCC[C@H](C)[C@@H](O)C3=CC(O)=C1C(O)=C3)C(O)=C2
carbamidocyclophane M: C38H57BrN2O8, 748.3298 Da; SMILES [H]C([H])CCC[C@H]1CCCC[C@H](C)[C@@H](OC(N)=O)C2=CC(O)=C([C@@H](CCCC([H])Br)CCCC[C@H](C)[C@@H](OC(N)=O)C3=CC(O)=C1C(O)=C3)C(O)=C2
carbamidocyclophane N: C38H56Br2N2O8, 826.2403 Da; SMILES [H]C(Br)CCC[C@H]1CCCC[C@H](C)[C@@H](OC(N)=O)C2=CC(O)=C([C@@H](CCCC([H])Br)CCCC[C@H](C)[C@@H](OC(N)=O)C3=CC(O)=C1C(O)=C3)C(O)=C2
carbamidocyclophane O: C38H56Br2N2O8, 826.2403 Da; SMILES [H]C([H])CCC[C@H]1CCCC[C@H](C)[C@@H](OC(N)=O)C2=CC(O)=C([C@@H](CCCC(Br)Br)CCCC[C@H](C)[C@@H](OC(N)=O)C3=CC(O)=C1C(O)=C3)C(O)=C2
carbamidocyclophane P: C38H55Br3N2O8, 904.1509 Da; SMILES [H]C(Br)CCC[C@H]1CCCC[C@H](C)[C@@H](OC(N)=O)C2=CC(O)=C([C@@H](CCCC(Br)Br)CCCC[C@H](C)[C@@H](OC(N)=O)C3=CC(O)=C1C(O)=C3)C(O)=C2
carbamidocyclophane Q: C38H54Br4N2O8, 982.0614 Da; SMILES C[C@H]1CCCC[C@H](CCCC(Br)Br)C2=C(O)C=C(C=C2O)[C@H](OC(N)=O)[C@@H](C)CCCC[C@H](CCCC(Br)Br)C2=C(O)C=C(C=C2O)[C@@H]1OC(N)=O
carbamidocyclophane R: C37H56BrNO7, 705.3240 Da; SMILES [H]C([H])CCC[C@H]1CCCC[C@H](C)[C@@H](O)C2=CC(O)=C([C@@H](CCCC([H])Br)CCCC[C@H](C)[C@@H](OC(N)=O)C3=CC(O)=C1C(O)=C3)C(O)=C2
carbamidocyclophane S: C37H55Br2NO7, 783.2345 Da; SMILES [H]C([H])CCC[C@H]1CCCC[C@H](C)[C@@H](O)C2=CC(O)=C([C@@H](CCCC(Br)Br)CCCC[C@H](C)[C@@H](OC(N)=O)C3=CC(O)=C1C(O)=C3)C(O)=C2
carbamidocyclophane T: C37H54Br3NO7, 861.1450 Da; SMILES [H]C(Br)CCC[C@H]1CCCC[C@H](C)[C@@H](O)C2=CC(O)=C([C@@H](CCCC(Br)Br)CCCC[C@H](C)[C@@H](OC(N)=O)C3=CC(O)=C1C(O)=C3)C(O)=C2
carbamidocyclophane U: C37H53Br4NO7, 939.0556 Da; SMILES C[C@H]1CCCC[C@H](CCCC(Br)Br)C2=C(O)C=C(C=C2O)[C@H](OC(N)=O)[C@@H](C)CCCC[C@H](CCCC(Br)Br)C2=C(O)C=C(C=C2O)[C@@H]1O

Genes, in cluster order
cabA (AMB48444.1; 604 aa, + strand): long-chain-fatty-acid--CoA ligase. predicted role: biosynthetic, additional; domain order CAL_domain
cabB (AMB48454.1; 103 aa, + strand): acyl carrier protein. predicted role: biosynthetic, additional; domain order ACP
cabC (AMB48447.1; 471 aa, + strand): hypothetical protein
cabD (AMB48442.1; 1385 aa, + strand): polyketide synthase. predicted role: biosynthetic; domain order PKS_KS(Hybrid-KS) - PKS_AT - ACP_beta - ACP_beta - PP-binding
cabE (AMB48449.1; 413 aa, + strand): beta-ketoacyl synthase. predicted role: biosynthetic; domain order PKS_KS(Iterative-KS)
cabF (AMB48448.1; 419 aa, + strand): hydroxymethylglutaryl-CoA synthase. predicted role: biosynthetic; domains Chal_sti_synt_N
cabG (AMB48451.1; 258 aa, + strand): enoyl-CoA hydratase. predicted role: biosynthetic, additional; domain order ECH
cabH (AMB48441.1; 2077 aa, + strand): polyketide synthase. predicted role: biosynthetic; domain order ECH - PKS_ER - PKS_KS(Trans-AT-KS) - PKS_AT - PP-binding - Thioesterase
cabI (AMB48450.1; 373 aa, + strand): type III polyketide synthase. predicted role: biosynthetic; domains Chal_sti_synt_N, Chal_sti_synt_C
cabJ (AMB48453.1; 199 aa, + strand): isoprenylcysteine carboxyl methyltransferase. predicted role: biosynthetic, additional
cabK (AMB48443.1; 687 aa, + strand): beta-propeller repeat-containing protein
cabL (AMB48445.1; 581 aa, + strand): carbamoyltransferase. predicted role: biosynthetic, additional; domains Carbam_trans_N
cabM (AMB48446.1; 502 aa, + strand): Rieske [2Fe-2S] iron-sulfur domain-containing protein

References: PMID 26805858